Signed pathway graph from BioCarta. Organism: Homo sapiens.

I-kappa-B-alpha/RELA/p50/ubiquitin promotes (+) degradation (process)
TSA activates or gives rise to (+) HDAC3
HDAC3 activates or gives rise to (+) NF-kappa-B
NF-kappa-B activates or gives rise to (+) NF-kappa-B
NF-kappa-B promotes (+) degradation (process)
p300/CBP/RELA/p50 is a complex of NF-kappa-B, p300/CBP
p300/CBP/RELA/p50 activates or gives rise to (+) NF-kappa-B
p300/CBP/RELA/p50 activates transcription of (+) NFKBIA
NFKBIA activates or gives rise to (+) NFKBIA
I-kappa-B-alpha/RELA/p50 is a complex of NF-kappa-B, NFKBIA
I-kappa-B-alpha/RELA/p50 activates or gives rise to (+) I-kappa-B-alpha/RELA/p50

Genes (3): HDAC3, NFKBIA, RELA

Pathway: acetylation and deacetylation of rela in nucleus